Reaction catalysed:
- Preferred amino acids around the cleavage site can be denoted BBBBxHx-|-H, in which B denotes Arg or Lys, H denotes a hydrophobic amino acid, and x is any amino acid. The only known protein substrates are mitogen-activated protein (MAP) kinase kinases
Cofactors recorded on its proteins: Zn(2+) (1)

Swiss-Prot proteins (1 in 1 organisms):
- Bacillus anthracis: lef (P15917)

This is EC 3.4.24.83, anthrax lethal factor endopeptidase.
Other names: lethal toxin
Class: Hydrolases (EC 3.-.-.-) > Acting on peptide bonds (peptidases) (EC 3.4.-.-) > Metalloendopeptidases (EC 3.4.24.-)
Comments:
- From the bacterium Bacilus anthracis that causes anthrax.
- One of three proteins that are collectively termed anthrax toxin.
- Cleaves several MAP kinase kinases near their N-termini, preventing them from phosphorylating the downstream mitogen-activated protein kinases.
- Belongs to peptidase family M34.
